Organism: Saccharomyces cerevisiae S288C
Source: YHTP2008, clusters from affinity purification and mass spectrometry

Subunits:
- ATG11
- ATG17
- ATG29
- CIS1

Related known complex: Apg1 kinase complex

Complex: High-throughput cluster 91